RHEA:80435: 4-methylbenzyl alcohol + O2 = 4-methylbenzaldehyde + H2O2

Left side:
- 4-methylbenzyl alcohol: CHEBI:1895; formula C8H10O, charge 0; SMILES Cc1ccc(CO)cc1
- O2 [dioxygen]: CHEBI:15379; formula O2, charge 0; SMILES O=O
Right side:
- 4-methylbenzaldehyde [p-tolualdehyde]: CHEBI:28617; formula C8H8O, charge 0; SMILES Cc1ccc(C=O)cc1
- H2O2 [hydrogen peroxide]: CHEBI:16240; formula H2O2, charge 0; SMILES OO
Reaction SMILES (left to right): CC1=CC=C(CO)C=C1.O=O>>CC1=CC=C(C=O)C=C1.[H]OO[H]
Status: approved, chemically balanced.
Gene Ontology function: GO:0047682 aryl-alcohol oxidase activity
Specific form of: an aromatic primary alcohol + O2 = an aromatic aldehyde + H2O2 (RHEA:17541)

Literature: PMID:10809692
